Pargyline
organism not stated, Comparative Toxicogenomics Database, MeSH D010293

Pargyline results in decreased activity of protein:
- MAOB (PMID 23499958)
